# boi
Organism: Drosophila melanogaster

Ligands in cell-cell communication lists:
1. hh (Protein hedgehog): listed by FlyPhoneDB, FlyPhoneDB2; other; high rank; annotation